MNXR186067: reaction in the MetaNetX namespace

Reaction: a reduced two electron carrier (MNXM36) + O2 (MNXM735438) + ferroheme i (MNXM819865) = hydroxyferroheme i (MNXM819980) + Acceptor (MNXM8975) + H2O (WATER)
Not balanced or not checked.
Compounds:
- a reduced two electron carrier (MNXM36; metacycM:Donor-H2), H4*, charge 0, SMILES [H][*]([H])([H])[H]
- O2 (MNXM735438; chebi:15379), O2, charge 0, SMILES O=O
- ferroheme i (MNXM819865; seedM:cpd31691), C49H56FeN4O6, charge -2, SMILES C=CC1=C(C)C2=CC3=C([C@@H](O)CC/C=C(\C)CC/C=C(\C)CCC=C(C)C)C(C)=C4C=C5C(CO)=C(CCC(=O)[O-])C6=[N+]5[Fe-2]5(N2C1=CC1=C(C)C(CCC(=O)[O-])=C([CH+]6)N15)N43
- hydroxyferroheme i (MNXM819980; seedM:cpd35760), C49H56FeN4O7, charge -2, SMILES C=CC1=C(C)C2=CC3=C([C@@H](O)CC/C=C(\C)CC/C=C(\C)CCC=C(C)C)C(C)=C4C=C5C(C(O)O)=C(CCC(=O)[O-])C6=[N+]5[Fe-2]5(N2C1=CC1=C(C)C(CCC(=O)[O-])=C([CH+]6)N15)N43
- Acceptor (MNXM8975; keggC:C00028)
- H2O (WATER; mnx:WATER), H2O, charge 0, SMILES [H]O[H]

The same reaction in each source database:
- ModelSEED rxn45037: O2 + Donor-H2 + ferroheme i = H2O + Acceptor + hydroxyferroheme i
